Pathway: peptidoglycan recycling
Organism: Bordetella bronchiseptica (strain ATCC BAA-588 / NCTC 13252 / RB50) (Alcaligenes bronchisepticus)

Class: Cell wall biogenesis

Member: Anhydro-N-acetylmuramic acid kinase, gene anmK (BB4352), UniProt Q7WFC8, EC 2.7.1.170
  1,6-anhydro-N-acetyl-beta-muramate + ATP + H2O = N-acetyl-D-muramate 6-phosphate + ADP + H(+) [RHEA:24952]
  Evidence for the pathway: by sequence model
Member: Beta-hexosaminidase, gene nagZ (BB3344), UniProt Q7WH65, EC 3.2.1.52
  Hydrolysis of terminal non-reducing N-acetyl-D-hexosamine residues in N-acetyl-beta-D-hexosaminides.
  Location: Cytoplasm
  Evidence for the pathway: by sequence model
